# 3beta-hydroxy-4beta-methyl-5alpha-cholest-7-ene-4alpha-carboxylate:NADP+ 3-oxidoreductase (decarboxylating)
KEGG reaction R07149

Equation
3beta-Hydroxy-4beta-methyl-5alpha-cholest-7-ene-4alpha-carboxylate + NADP+ <=> 4alpha-Methyl-5alpha-cholest-7-en-3-one + CO2 + NADPH + H+

Compounds
NADPH (C00005, C21H30N7O17P3)
NADP+ (C00006, C21H29N7O17P3)
CO2 (C00011, CO2)
H+ (C00080, H)
4alpha-Methyl-5alpha-cholest-7-en-3-one (C04453, C28H46O)
3beta-Hydroxy-4beta-methyl-5alpha-cholest-7-ene-4alpha-carboxylate (C04840, C29H48O3)

Substrate-product pairs
NADPH / NADP+ (RC00001)
4alpha-Methyl-5alpha-cholest-7-en-3-one / 3beta-Hydroxy-4beta-methyl-5alpha-cholest-7-ene-4alpha-carboxylate (RC01163)

Enzymes
3beta-hydroxysteroid-4alpha-carboxylate 3-dehydrogenase (decarboxylating) (EC 1.1.1.170)

Comment
NAD+ (see R04483)

Cross-references
RHEA: 20676 34774
